iKS1317 (BioModels BIOMD0000001087): Butanoate metabolism
Organism: an unnamed organism
18 reactions and 38 genes.
The model assigns no subsystems; reactions are grouped by the KEGG pathway of their KEGG reaction, so a group may be only a fragment of its pathway.

reaction | equation | compartment | EC | gene rule | PMID
BDH: (R)-3-Hydroxybutanoate:NAD+ oxidoreductase | (R)-3-Hydroxybutanoate + NAD+ ⇌ Acetoacetate + H+ + NADH | cytoplasm | 1.1.1.30 | 2SCG2.25c [SCO1012] | -
AACOATi: Acetoacetyl-CoA:acetate CoA-transferase | Acetoacetate + ATP + CoA → Acetoacetyl-CoA + AMP + Diphosphate | cytoplasm | 6.2.1.16 | SCO1393 | -
ACACT1r: acetyl-CoA C-acetyltransferase | 2 Acetyl-CoA ⇌ Acetoacetyl-CoA + CoA | cytoplasm | 2.3.1.9 | SCE25.20 [SCO3079] or SCD35.09 [SCO4502] or SC8F4.03 [SCO5399] or SC5F2A.14 [SCO6731] or SC6A5.37 [SCO6788] | -
HACD1: 3-hydroxyacyl-CoA dehydrogenase (acetoacetyl-CoA) | Acetoacetyl-CoA + H+ + NADH ⇌ (S)-3-Hydroxybutanoyl-CoA + NAD+ | cytoplasm | 1.1.1.35 | SC5F2A.15 [SCO6732] | -
ECOAH1: 3-hydroxyacyl-CoA dehydratase (3-hydroxybutanoyl-CoA) | (S)-3-Hydroxybutanoyl-CoA ⇌ Crotonoyl-CoA + H2O | cytoplasm | 4.2.1.17 | SC5F2A.15 [SCO6732] or SCD10.16 [SCO4384] | -
ACOAD1f: acyl-CoA dehydrogenase (butanoyl-CoA) | Butanoyl-CoA + FAD ⇌ Crotonoyl-CoA + FADH2 | cytoplasm | 1.3.8.7 | SCI30A.11 [SCO1690] or SCO2774 or SCO6787 | -
HBCO_nadp: 3-hydroxybutyryl-CoA dehydrogenase | (S)-3-Hydroxybutanoyl-CoA + NADP+ → Acetoacetyl-CoA + H+ + NADPH | cytoplasm | 1.1.1.157 | SCBAC19F3.11 [SCO0984] or SCI35.13 [SCO1591] or SCH69.04c [SCO3834] or 2SC6G5.29 [SCO5385] or SCO6475 | -
HBCOA3E: 3-hydroxybutyryl-CoA epimerase | (S)-3-Hydroxybutanoyl-CoA → (R)-3-Hydroxybutanoyl-CoA | cytoplasm | 5.1.2.3 | SC5F2A.15 [SCO6732] or SC6A5.38 [SCO6789] | -
OCOAT1: 3-oxoacid CoA-transferase (Succinyl-CoA: acetoacetate) | Acetoacetate + Succinyl-CoA → Acetoacetyl-CoA + Succinate | cytoplasm | 2.8.3.5 | SCO6702 and SCO6703 | -
SUCD9: succinate:quinone oxidoreductase | Quinone + Succinate ⇌ Fumarate + Hydroquinone | cytoplasm | 1.3.5.1, 1.3.5.4 | (SCM10.10c [SCO0922] or sdhB [SCO4855] or SCO5106) and (sdhA [SCO0923] or sdhA [SCO4856] or sdhA [SCO5107] or SC4B10.10c [SCO7109]) | -
MALEI: Maleate cis-trans-isomerase | Maleic acid ⇌ Fumarate | cytoplasm | 5.2.1.1 | SCO2823 | -
ACLS: acetolactate synthase | H+ + 2 Pyruvate → (S)-2-Acetolactate + CO2 | cytoplasm | 2.2.1.6 | (SCO5512 or SCC57A.40c [SCO2769] or SCO6584) and ilvH [SCO5513] | -
HMGL: hydroxymethylglutaryl-CoA lyase | Hydroxymethylglutaryl-CoA → Acetoacetate + Acetyl-CoA | cytoplasm | 4.1.3.4 | SCO2778 | -
ABTA: 4-aminobutyrate transaminase | 4-Aminobutanoate + 2-Oxoglutarate → L-Glutamate + Succinic semialdehyde | cytoplasm | 2.6.1.19 | gabT [SCO5676] or SCO6412 or SCO7034 | -
GLUDC: Glutamate Decarboxylase | L-Glutamate + H+ → 4-Aminobutanoate + CO2 | cytoplasm | 4.1.1.15 | SCO3416 | -
ABPYRATA: 4-aminobutyrate aminotransferase | 4-Aminobutanoate + Pyruvate → L-Alanine + Succinic semialdehyde | cytoplasm | 2.6.1.19 | gabT [SCO5676] or SCO7034 | -
SSALy: succinate-semialdehyde dehydrogenase (NADP) | H2O + NADP+ + Succinic semialdehyde → 2 H+ + NADPH + Succinate | cytoplasm | 1.2.1.16, 1.2.1.79 | gabD1 [SCO1204] or gabD2 [SCO4780] or SCO7035 | -
SSALx: Succinate-semialdehyde dehydrogenase (NAD(P)+) | H2O + NAD+ + Succinic semialdehyde → 2 H+ + NADH + Succinate | cytoplasm | 1.2.1.16 | gabD1 [SCO1204] or gabD2 [SCO4780] or SCO7035 | -

Genes: gabT, SCO6412, SCO7034, gabD1, gabD2, SCO7035, SCO1393, 2SCG2.25c, SCO3416, SCE25.20, SCD35.09, SC8F4.03, SC5F2A.14, SC6A5.37, SCI30A.11, SCO2774, SCO6787, SC5F2A.15, SCD10.16, SCO5512, SCC57A.40c, SCO6584, ilvH, SCO2778, SCO6702, SCO6703, SCBAC19F3.11, SCI35.13, SCH69.04c, 2SC6G5.29, SCO6475, SC6A5.38, SCM10.10c, sdhB, SCO5106, sdhA, SC4B10.10c, SCO2823